KLHL9: innate immunity interactions
Curated in InnateDB. Organism: Homo sapiens.

- CUL3 interacts with KLHL9 (physical association). affinity chromatography technology, PMID 19995937; affinity chromatography technology, PMID 17543862; affinity chromatography technology, PMID 19295130; affinity chromatography technology, PMID 21145461; anti tag coimmunoprecipitation, epithelial cell, embryonic kidney cell line, PMID 21145461